Causal activity model. Organism: Danio rerio.

1. activity of lhb [PMID 31322169]
   is causally upstream of or within oocyte maturation [PMID 31322169]

2. activity of star [PMID 31322169]
   is causally upstream of or within oocyte maturation [PMID 31322169]

Gene products: lhb, star

Model: enabled by lhb Drer